A KEGG ortholog group

## Functional classification
* KEGG Orthology (KO) > Brite Hierarchies > Protein families: signaling and cellular processes > Prokaryotic defense system
* Prokaryotic defense system > Toxin-antitoxin system (TA system) > Type II TA system > HigB-HigA

This ortholog is mRNA interferase HigB.
KEGG ortholog K19166
Symbol: higB
EC: 3.1.-.-

## Genes in model organisms
* Escherichia coli K-12 MG1655: higB
* Synechocystis sp. PCC 6803: slr6100

## Cross-references
* COG: COG4680

## References
* Christensen-Dalsgaard M et al. Three new RelE-homologous mRNA interferases of Escherichia coli differentially induced by environmental stresses. Mol Microbiol 75:333-48 (2010) doi:10.1111/j.1365-2958.2009.06969.x
